Regulon: GlnR regulon
Species: Lactobacillus salivarius subsp. salivarius UCC118
Database: RegPrecise 3
Biological process: Nitrogen assimilation
Effector: Phosphorylated NtrB, signal histidine kinase
Regulator family: MerR
Regulator locus tag: LSL_0557
Regulog: GlnR - Lactobacillaceae
Regulator type: Transcription factor
Regulation mode: repressor
Size: 10 genes in 5 operons
Method: comparative genomics reconstruction; positions are relative to the first gene's start codon

Regulated operons:
- glnP-glnQ. Site: TTGTCACTTTATATAACAT at -157 (score 4.4). Genes: glnP (LSL_0581): Glutamine ABC transporter, permease and substrate-binding protein; glnQ (LSL_0582): Glutamine ABC transporter, ATP-binding protein.
- glnP. Site: ATGAGATATATTTTAACAT at -44 (score 4.6). Genes: glnP (LSL_0062): Glutamine ABC transporter, permease and substrate-binding protein.
- nrgA. Sites: ATGTCATAAAAAGTTACAT at -94 (score 5.4); ATGTTATAATTTTTGACAT at -41 (score 5.4). Genes: nrgA (LSL_0235): Ammonium transporter.
- glnR-glnA. Site: GTGTAAGAAAATATTACAT at -83 (score 5.4). Genes: glnR (LSL_0557): Nitrogen metabolism transcriptional regulator, MerR family; glnA (LSL_0558): Glutamine synthetase type I (EC 6.3.1.2).
- gluQ-gluH-gluM-gluP. Sites: TTGTTAGATTTTCTAACAA at -201 (score 5.4); ATGTAACCTAATATAACAT at -161 (score 4.8). Genes: gluQ (LSL_1446): Glutamate ABC transporter, ATP-binding protein; gluH (LSL_1445): Glutamate ABC transporter, substrate-binding protein; gluM (LSL_1444): Glutamate ABC transporter, permease protein 1; gluP (LSL_1443): Glutamate ABC transporter, permease protein 2.
